folate transformations II (plants)

Organism: Arabidopsis thaliana
Source: AraCyc PMN 17

Identifier: PWY-3841
Pathway class: Folate Transformations
Linked pathways: 5,10-methylenetetrahydropteroyl mono-L-glutamate -> folate polyglutamylation; 5,6,7,8-tetrahydrofolate -> tetrahydrofolate biosynthesis II
References: PMID 9190084, 10785666, 11960743, 12644692, 11337394, 14745019, 15500462, 1916088, 11752472, 8480361, 15888445, 12207015, 8912628

Summary:
Supporting evidence for this pathway in Arabidopsis thaliana col: This pathway is on the list of Common Viridiplantae Pathways (CVP) generated for the COMET project, which includes pathways that are thought to be present in all or most Viridiplantae species including algae. All UPP pathways are automatically imported into databases regardless of Pathologic predictions. Summary from MetaCyc: General Background This pathway describes the formation of the formyl and methyl derivatives of tetrahydrofolate (vitamin B9) [PMID 9190084, 10785666]. Folates are involved in a wide range of key metabolic functions in plants [PMID 11960743, 12644692], mediating fluxes through C1-pathways with a high demand for methylated compounds such as secondary metabolites [PMID 11337394]. Plants prefer the polyglutamylated forms of folates (compare folate polyglutamylation, glutamate removal from folates) since the turnover rate of those compounds is markedly increased [PMID 9190084] and meets the high demands for folates as observed in plants [PMID 11960743]. In addition the polyglutamylated forms of folate facilitate the retention of the vitamin within the cell and its subcellular compartments [PMID 1916088]. The plant enzymes involved in this pathway, although essentially catalyzing the same steps, have been found to differ in many regards from their bacterial counterparts [PMID 9190084, 14745019, 15500462]. Folates are tripartite molecules and are made up of pterin, p-aminobenzoate (PABA) and glutamate moieties. The one-carbon units are either attached to the N-5 of the pterin moietie, to the N-10 of the PABA moiety or are brigded in between those two (as in 5,10-methenyl or methylene-THF). The different forms of folates are easily converted into each other through a tight network of reactions (folate transformations I). Most of the enzymes have been identified in plants but some of them, such as the formyltetrahydrofolate deformylase, presumably involved in the mutual conversion of tetrahydrofolate and its 10-formyl derivative, remain to be demonstrated. Among the folates N5-formyl-tetrahydrofolate is the most enigmatic. Even though N5-formyl-tetrahydrofolate is the only folate derivative that does not serve as a cofactor in C1 metabolism, it is the most common and stable form of folates found in plants [PMID 8480361]. Moreover, N5-formyl-tetrahydrofolate is known to inhibit most of the folate-dependent enzymes at physiological concentrations. The biological role of this compound is still poorly understood, although it has been proposed to participate in the regulation of essential biosynthetic steps such as the formation of serine during photorespiration [PMID 15888445, 12207015]. The complete set of folate enzymes is only present in mitochondria. However, the recent discovery that folylpolyglutamate synthases are present in cytosol, mitochondria and plastids with each of them encoded by a different gene in Arabidopsis thaliana [PMID 11752472] points to the fact that at least parts of the pathway can be carried out independently in those compartments. Interestingly, the enzyme hydrolyzing the polyglutamylated folates (γ-glutamyl hydrolase) has been found to be an extracellular enzyme in plants [PMID 8912628]. Further understanding of the transport and conversions of folates and their derivatives within the different cell compartments, and their regulation, is required before attempting to genetically engineer this pathway.

Reactions in order:
1. a 5,10-methylenetetrahydrofolate + dUMP => dTMP + a 7,8-dihydrofolate (EC 2.1.1.45; THYMIDYLATESYN-RXN)
   enzyme: thymidylate synthase, encoded by AT4G34570, AT2G21550, AT2G16370
   follows step 6, 3
2. a 7,8-dihydrofolate + NADPH + H+ => a tetrahydrofolate + NADP+ (EC 1.5.1.3; DIHYDROFOLATEREDUCT-RXN)
   enzyme: Bifunctional dihydrofolate reductase-thymidylate synthase 2, encoded by AT4G34570
   enzyme: dihydrofolate reductase, encoded by AT2G21550, AT4G24380, AT2G16370
3. glycine + a tetrahydrofolate + NAD+ <=> a 5,10-methylenetetrahydrofolate + ammonium + CO2 + NADH (EC 1.4.1.27; GCVMULTI-RXN)
   enzyme: glycine cleavage system, encoded by AT4G33010, AT1G11860, AT1G32470
   enzyme: glycine decarboxylase, encoded by AT2G35120.1
   follows step 5
4. a 5,10-methylenetetrahydrofolate + NADH + H+ <=> a 5-methyltetrahydrofolate + NAD+ (EC 1.5.1.54; RXN-22438)
   no enzyme is linked to this step in the database
   follows step 6
5. L-homocysteine + a 5-methyltetrahydrofolate => L-methionine + a tetrahydrofolate (EC 2.1.1.13; HOMOCYSMETB12-RXN)
   enzyme: methionine synthase, encoded by AT5G20980
6. L-serine + a tetrahydrofolate <=> glycine + a 5,10-methylenetetrahydrofolate + H2O (EC 2.1.2.1; GLYOHMETRANS-RXN)
   enzyme: serine hydroxymethyltransferase, encoded by AT4G37930; evidence: PMID 16661733, 15659103, 2201683, 1536856, 8480361, 15888445. Note: A mutant of the serine hydroxymethyltransferase (originally called stm [PMID 16661733] and later renamed shmt1 [PMID 15659103] and shm1 [PMID 10806255]) has been reported in Arabidopsis [PMID 16661733] and later mapped to AT4G37930. Several potential homologs of this enzyme are reported for Arabidopsis (see Gene-Reaction schematic below). Serine hydroxymethyltransferase (SHMT) catalyzes the reversible conversion of 5,10-methylene-tetrahydrofolate and glycine to form serine and tetrahydrofolate. It was demonstrated that this enzyme possesses a second catalytic activity converting 5,10-methenyl-tetrahydrofolate to 5-formyl-tetrahydrofolate in the presence of glycine as shown for isolated SHMT from rabbit liver and E. coli [PMID 2201683] [PMID 1536856]. The SHMT prefers polyglutamylated substrates (Km = 40 uM) to monoglutamylated substrates (140 uM). This enzyme is thought to be the main catalyst for 5-formyl-tetrahydrofolate (5-CHO-THF) formation in plants as well but a spontaneous hydrolysis of 5,10-methenyl-tetrahydrofolate to 5-CHO-THF may also occur [PMID 11087421, 15888445]. The role of 5-CHO-THF in the C1-metabolism still remains to be solved. 5-CHO-THF is the most stable natural folate and the only one that does not serve as a cofactor in one-carbon metabolism. Instead, 5-CHO-THF is a potent inhibitor of SHMT and most other folatedependent enzymes in vitro and thought to be regulated by 5-formyltetrahydrofolate cycloligase during photorespiration [PMID 8480361] [PMID 15888445].
   enzyme: glycine hydroxymethyltransferase, encoded by AT4G13930, AT1G22020, AT1G36370, AT5G26780, AT4G13890, AT4G32520
   enzyme: serine hydroxymethyltransferase, gene not recorded; located in mitochondrion; evidence: PMID 2201683, 1536856, 11087421, 8480361, 15888445. Note: A mutant of the serine hydroxymethyltransferase has been reported in Arabidopsis and later mapped to AT4G37930, but several potential homologs of this enzyme are reported for Arabidopsis (see Gene-Reaction schematic below). Serine hydroxymethyltransferase (SHMT) catalyzes the reversible conversion of 5,10-methylene-tetrahydrofolate and glycine to form serine and tetrahydrofolate. It was demonstrated that this enzyme possesses a second catalytic activity converting 5,10-methenyl-tetrahydrofolate to 5-formyl-tetrahydrofolate in the presence of glycine as shown for isolated SHMT from rabbit liver and E. coli [PMID 2201683] [PMID 1536856]. The SHMT prefers polyglutamylated substrates (Km = 40 uM) to monoglutamylated substrates (140 uM). This enzyme is thought to be the main catalyst for 5-formyl-tetrahydrofolate (5-CHO-THF) formation in plants as well but a spontaneous hydrolysis of 5,10-methenyl-tetrahydrofolate to 5-CHO-THF may also occur [PMID 11087421]. The role of 5-CHO-THF in the C1-metabolism still remains to be solved. 5-CHO-THF is the most stable natural folate and the only one that does not serve as a cofactor in one-carbon metabolism. Instead, 5-CHO-THF is a potent inhibitor of SHMT and most other folatedependent enzymes in vitro and thought to be regulated by 5-formyltetrahydrofolate cycloligase during photorespiration [PMID 8480361] [PMID 15888445].
   follows step 2
7. a 5,10-methylenetetrahydrofolate + NADP+ <=> a 5,10-methenyltetrahydrofolate + NADPH (EC 1.5.1.5; METHYLENETHFDEHYDROG-NADP-RXN)
   enzyme: methylenetetrahydrofolate dehydrogenase (NADP(+)), encoded by AT3G12290, AT4G00620, AT4G00600, AT2G38660
   follows step 3
8. a 5,10-methenyltetrahydrofolate + H2O => a (6S)-5-formyltetrahydrofolate + H+ (RXN-6321)
   enzyme: serine hydroxymethyltransferase, gene not recorded; located in mitochondrion; evidence: PMID 2201683, 1536856, 11087421, 8480361, 15888445. Note: A mutant of the serine hydroxymethyltransferase has been reported in Arabidopsis and later mapped to AT4G37930, but several potential homologs of this enzyme are reported for Arabidopsis (see Gene-Reaction schematic below). Serine hydroxymethyltransferase (SHMT) catalyzes the reversible conversion of 5,10-methylene-tetrahydrofolate and glycine to form serine and tetrahydrofolate. It was demonstrated that this enzyme possesses a second catalytic activity converting 5,10-methenyl-tetrahydrofolate to 5-formyl-tetrahydrofolate in the presence of glycine as shown for isolated SHMT from rabbit liver and E. coli [PMID 2201683] [PMID 1536856]. The SHMT prefers polyglutamylated substrates (Km = 40 uM) to monoglutamylated substrates (140 uM). This enzyme is thought to be the main catalyst for 5-formyl-tetrahydrofolate (5-CHO-THF) formation in plants as well but a spontaneous hydrolysis of 5,10-methenyl-tetrahydrofolate to 5-CHO-THF may also occur [PMID 11087421]. The role of 5-CHO-THF in the C1-metabolism still remains to be solved. 5-CHO-THF is the most stable natural folate and the only one that does not serve as a cofactor in one-carbon metabolism. Instead, 5-CHO-THF is a potent inhibitor of SHMT and most other folatedependent enzymes in vitro and thought to be regulated by 5-formyltetrahydrofolate cycloligase during photorespiration [PMID 8480361] [PMID 15888445].
   follows step 9
9. a (6S)-5-formyltetrahydrofolate + ATP => a 5,10-methenyltetrahydrofolate + ADP + phosphate (EC 6.3.3.2; 5-FORMYL-THF-CYCLO-LIGASE-RXN)
   enzyme: 5-formyltetrahydrofolate cycloligase, encoded by AT5G13050
   enzyme: 5-formyltetrahydrofolate cyclo-ligase, encoded by AT5G13050
10. a 5,10-methenyltetrahydrofolate + H2O <=> a 10-formyltetrahydrofolate + H+ (EC 3.5.4.9; METHENYLTHFCYCLOHYDRO-RXN)
   enzyme: methenyltetrahydrofolate cyclohydrolase, encoded by AT3G12290, AT4G00620, AT4G00600, AT2G38660
   follows step 7
11. a tetrahydrofolate + ATP + formate <=> a 10-formyltetrahydrofolate + ADP + phosphate (EC 6.3.4.3; FORMATETHFLIG-RXN)
   enzyme: formate--tetrahydrofolate ligase, encoded by AT2G12200, AT2G12280
   enzyme: formate-tetrahydrofolate ligase, encoded by AT1G50480; evidence: PMID 1644815, 12668769. Note: The spinach 10-formyl-THF synthetase sequence [PMID 1644815] was used to screen the Arabidopsis dbEST to select an N-terminal sequence homolog to the spinach sequence. Finally a cDNA was isolated containing an amino acid sequence conserved in other 10-formyl-THF synthetases. Unlike in other eukaryotes, where a trifunctional enzyme (C1-THF-synthase) converts 10-formyl-THF to 5,10-methylene-THF, plants have been shown to possess a monofunctional 10-formyl-THF synthetase. Furthermore, it has been demonstrated that the C1-THF synthase/SHMT pathway (which includes the 10-formyl-THF synthetase) in Arabidopsis can compensate for deficiency of serine when the primary glycine decarboxylase complex/serine hydroxymethyltransferase (GDC/SHMT) pathway is disturbed [PMID 12668769]. The 10-formyl-THF synthetase isolated from pea exhibited a strong preference for polyglutamylated substrates. The affinity increased significantly from mono (Km = 40 uM) to pentaglutamylated THF (Km = 3 uM).
   enzyme: 10-formyltetrahydrofolate synthetase, encoded by AT1G50480; evidence: PMID 1644815, 12668769. Note: The spinach 10-formyl-THF synthetase sequence [PMID 1644815] was used to screen the Arabidopsis dbEST to select an N-terminal sequence homolog to the spinach sequence. Finally a cDNA was isolated containing an amino acid sequence conserved in other 10-formyl-THF synthetases. Unlike in other eukaryotes, where a trifunctional enzyme (C1-THF-synthase) converts 10-formyl-THF to 5,10-methylene-THF, plants have been shown to possess a monofunctional 10-formyl-THF synthetase. Furthermore, it has been demonstrated that the C1-THF synthase/SHMT pathway (which includes the 10-formyl-THF synthetase) in Arabidopsis can compensate for deficiency of serine when the primary glycine decarboxylase complex/serine hydroxymethyltransferase (GDC/SHMT) pathway is disturbed [PMID 12668769]. The 10-formyl-THF synthetase isolated from pea exhibited a strong preference for polyglutamylated substrates. The affinity increased significantly from mono (Km = 40 uM) to pentaglutamylated THF (Km = 3 uM).
   follows step 5, 2

Genes (28): THY-2, AT2G21550, THY-1, AT4G24380, GLDP1, AT2G35120, AT1G11860, AT1G32470, MS3, SHM1, SHM4, SHM6, SHM7, SHM2, EDA36, SHM3, AT3G12290, EMB3127, AT4G00600, AT2G38660, 5-FCL, AT2G12200, THFS, AT2G12280, GDCH, MTHFR2, MTHFR1, AT2G20830
